Reaction: L-2-aminoadipate-6-semialdehyde:NADP+ 6-oxidoreductase
KEGG reaction R04863

Equation
L-2-Aminoadipate adenylate + Holo-Lys2 <=> alpha-Aminoadipoyl-S-acyl enzyme + AMP

Compounds
- AMP (C00020, C10H14N5O7P)
- alpha-Aminoadipoyl-S-acyl enzyme (C05535, C6H10NO3SR)
- L-2-Aminoadipate adenylate (C05560, C16H23N6O10P)
- Holo-Lys2 (C11482, HSR)

Substrate-product pairs
- alpha-Aminoadipoyl-S-acyl enzyme / Holo-Lys2 (RC00039)
- AMP / L-2-Aminoadipate adenylate (RC00070)
- alpha-Aminoadipoyl-S-acyl enzyme / L-2-Aminoadipate adenylate (RC02816)

Pathways
- Lysine biosynthesis (map00300)
- Metabolic pathways (map01100)
- Biosynthesis of secondary metabolites (map01110)

Modules
- Lysine biosynthesis, AAA pathway, 2-oxoglutarate => 2-aminoadipate => lysine (M00030)

Enzymes
- L-2-aminoadipate reductase (EC 1.2.1.95)

Orthologs
- L-2-aminoadipate reductase (LYS2, K00143): budding yeast LYS2

Comment
- the second step of three-step reaction (see R03098+R04863+R04390)
- for reverse direction, one-step reaction (see R03103)
